Relations of Homo sapiens MIR342 in Comparative Toxicogenomics Database, through Pathway Commons
Pathway Commons computed the links between genes from records about chemicals. Many just mean that two genes share a chemical or a treatment in the cited papers.

MIR342 controls expression of BAX [PMID 29464002]; BCL2 [PMID 29464002].
MIR342 is affected by Arsenic Trioxide [PMID 22967415]; DDT [PMID 22403704]; Resveratrol [PMID 22016468, 25605016]; S-(1,2-dichlorovinyl)-L-cysteine [PMID 35811015]; all-trans-retinoic acid [PMID 18941112, 22967415]; bisphenol A [PMID 22403704, 23525218]; hydrogen peroxide [PMID 26339600]; hydroquinone [PMID 28733890]; lipopolysaccharide [PMID 35811015]; microcystin-LR [PMID 29518473]; paracetamol [PMID 27397436, 28545106]; pentanal [PMID 26079696].